MNXR132455: reaction in the MetaNetX namespace

Reaction: Receptor + Neuropeptide Y = Receptor-neuropeptide Y complex
Not balanced or not checked.
Compounds:
- Receptor (MNXM162865; sabiorkM:29034)
- Neuropeptide Y (MNXM64515; chebi:80201)
- Receptor-neuropeptide Y complex (MNXM168981; sabiorkM:29617)

The same reaction in each source database:
- SABIO-RK 13912: Receptor + Neuropeptide Y = Receptor-neuropeptide Y complex
